Reaction: thiosulfate (MNXM1094289) + dithioerythritol (MNXM3589) = cis-1,2-dithiane-4,5-diol (MNXM1105776) + hydrogen sulfide (MNXM1366460) + 2 H(+) (MNXM1) + sulfite (MNXM726339)
Mass and charge balanced.
Compounds:
- thiosulfate (MNXM1094289; chebi:33542), HO3S2, charge -1, SMILES [H]SS(=O)(=O)[O-]
- dithioerythritol (MNXM3589; chebi:17456), C4H10O2S2, charge 0, SMILES O[C@H](CS)[C@@H](O)CS
- cis-1,2-dithiane-4,5-diol (MNXM1105776; chebi:28059), C4H8O2S2, charge 0, SMILES O[C@@H]1CSSC[C@@H]1O
- hydrogen sulfide (MNXM1366460; chebi:29919), HS, charge -1, SMILES [H][S-]
- H(+) (MNXM1; mnx:PROTON), H, charge 1, SMILES [H+]
- sulfite (MNXM726339; chebi:17359), O3S, charge -2, SMILES O=S([O-])[O-]

The same reaction in each source database:
- KEGG: Thiosulfate + Dithioerythritol + H+ <=> Sulfite + Hydrogen sulfide + 4,5-cis-Dihydroxy-1,2-dithiacyclohexane
- MetaCyc: thiosulfate + dithioerythritol = sulfite + 4,5-cis-dihydroxy-1,2-dithiacyclohexane + hydrogen sulfide + H+
- Rhea: dithioerythritol + thiosulfate = cis-1,2-dithiane-4,5-diol + hydrogen sulfide + sulfite + 2 H(+)
- ModelSEED: H2S2O3 + DTE = H+ + Sulfite + H2S + Oxidized dithioerythritol

Names: thiosulfate:dithioerythritol sulfurtransferase; Thiosulfate:dithioerythritol sulfurtransferase; R05072; TSR; thiosulfate reductase; thiosulfate-dithiol sulfurtransferase; thiosulfate--dithiol sulfurtransferase
EC numbers: 2.8.1.5 (thiosulfate--dithiol sulfurtransferase)
Source identifiers: KEGG R05072, MetaCyc 2.8.1.5-RXN, Rhea 15121, ModelSEED rxn11645
MetaNetX MNXR109300
